One subsystem of Escherichia coli str. B substr. BL21(DE3) (BioModels MODEL2408040002), a genome-scale metabolic model of Escherichia coli: 3 reactions and 4 genes.
The model assigns no subsystems; reactions are grouped by the KEGG pathway of their KEGG reaction, so a group may be only a fragment of its pathway.

1. 2-oxopent-4-enoate hydratase, EC 4.2.1.80
   H2O + 2-Oxopent-4-enoate => 4-Hydroxy-2-oxopentanoate  (cytosol)
   Genes: mhpD [ECD_00304]

2. 4-hydroxy-2-oxopentanoate aldolase, EC 4.1.2.-, 4.1.2.n4, 4.1.3.39
   4-Hydroxy-2-oxopentanoate => Acetaldehyde + Pyruvate  (cytosol)
   Genes: mhpE [ECD_00306]

3. Acetaldehyde dehydrogenase (acetylating), EC 1.2.1.10
   Acetaldehyde + Coenzyme A + Nicotinamide adenine dinucleotide <=> Acetyl-CoA + H+ + Nicotinamide adenine dinucleotide - reduced  (cytosol)
   Genes: mhpF [ECD_00305] or adhE [ECD_01215]

Genes: mhpF, adhE, mhpD, mhpE

Subsystem: Dioxin degradation